# TRIP6
Organism: Homo sapiens

Complexes listed under this subunit:
LPAR2-TRIP6-NHERF2 complex, LPA stimulated: NHERF2, TRIP6, LPAR2 [CORUM; PMID 19293149]